# dicarboxylate-hydroxybutyrate cycle
KEGG reaction R13210

Equation:
3 ATP + 2 NADPH + 2 CO2 + CoA + 2 Reduced ferredoxin + Hydroquinone + H2O + 4 H+ <=> ADP + 2 AMP + 2 NADP+ + Acetyl-CoA + 3 Orthophosphate + Diphosphate + 2 Oxidized ferredoxin + Quinone

Compounds:
* H2O (C00001, H2O)
* ATP (C00002, C10H16N5O13P3)
* NADPH (C00005, C21H30N7O17P3)
* NADP+ (C00006, C21H29N7O17P3)
* ADP (C00008, C10H15N5O10P2)
* Orthophosphate (C00009, H3PO4)
* CoA (C00010, C21H36N7O16P3S)
* CO2 (C00011, CO2)
* Diphosphate (C00013, H4P2O7)
* AMP (C00020, C10H14N5O7P)
* Acetyl-CoA (C00024, C23H38N7O17P3S)
* H+ (C00080, H)
* Reduced ferredoxin (C00138)
* Oxidized ferredoxin (C00139)
* Quinone (C15602)
* Hydroquinone (C15603)

Comment:
* Brite
* Overall reaction [br08210.html]
* Carbon fixation
* R13210
